Transcriptomic and Lipidomic Analysis of Lipids in Forsythia suspensa
Transcriptomic and Lipidomic Analysis of Lipids in Forsythia suspensa . Bei Wu, et al. Front Genet. 2021;12:758326. PMC8575889, F8

The biosynthetic pathways and genes in the terpenoid (A) and flavonoid (B) secondary metabolite pathways. The numbers shown in the boxes are the genes/genomes that are enriched in the KEGG pathway that regulate response. The red box indicates that the gene is upregulated, the green box indicates that the gene is downregulated, and the blue box indicates that the genome has up-regulated genes and downregulated genes. The solid line represents a single-step synthesis reaction and the dashed line represents a multi-step synthesis reaction.
